Possible Homo sapiens genes, matched automatically to the figure's text: FKBP1A, MTOR, TIA1, TGFB2, ATG13

Caption: Figure 10. Conceptual schematic of 3BDO and FLJ11812 mechanism of action. 3BDO can occupy the rapamycin-binding site, blocks the interaction of rapamycin and FKBP1A, and activates the MTOR signaling pathway and subsequent TIA1 phosphorylation. TIA1 phosphorylation and the reduced interaction between the 3′ UTR of TGFB2 and TIA1 by 3BDO might affect the production of an lncRNA, FLJ11812. FLJ11812, with decoy activity for MIR4459 and by sequestering MIR4459, regulates the level of MIR4459 target, ATG13, and autophagy.
Paper: Identification of a novel MTOR activator and discovery of a competing endogenous RNA regulating autophagy in vascular endothelial cells. Di Ge, et al. Autophagy. 2014 Jun 1;10(6):957-971. PMC4091179, F10
Pathway figure: Identification of a novel MTOR activator and discovery of a competing endogenous RNA regulating autophagy in vascular endothelial cells
